EC 1.14.13.168: indole-3-pyruvate monooxygenase (BRENDA)
Reaction: (indol-3-yl)pyruvate + NADPH + H+ + O2 = (indol-3-yl)acetate + NADP+ + H2O + CO2
Class: Oxidoreductases > Acting on paired donors, with incorporation or reduction of molecular oxygen > With NADH or NADPH as one donor, and incorporation of one atom of oxygen into the other donor
Synonyms: At5g25620, flavin-containing monooxygenase YUC, spi1, YUC, YUC1, YUC2, YUC3, YUC4, YUC5, YUC6, YUC7, YUC8, YUC9, YUCCA, YUCCA1, YUCCA2, YUCCA4, YUCCA6
MetaCyc pathways: indole-3-acetate biosynthesis I; indole-3-acetate biosynthesis II

Protein in Arabidopsis thaliana: YUC6 (Q8VZ59) [Dai 2013]; studied in [Zhao 2012]; YUC6 (Q8VZ59), YUC4 (Q9LFM5), YUC2 (Q9SVQ1), YUC1 (Q9SZY8) (YUC6 (Q8VZ59): isoform YUCCA6; YUC4 (Q9LFM5): isoform YUCCA4; YUC2 (Q9SVQ1): isoform YUCCA2; YUC1 (Q9SZY8): isoform YUCCA1) [Stepanova 2011]; ecotype Columbia-0 [Mashiguchi 2011]; YUC2 (Q9SVQ1) [Kakei 2015]; YUC3 (O23024), YUC2 (Q9SVQ1) (YUC3 (O23024): isoform YUC3; YUC2 (Q9SVQ1): isoform YUC2) [Zhu 2019]
Natural substrates and products in Arabidopsis thaliana: (indol-3-yl)pyruvate + NADPH + H+ + O2 -> (indol-3-yl)acetate + NADP+ + H2O + CO2 [Kakei 2015]
Substrates and products in Arabidopsis thaliana: (indol-3-yl)pyruvate + NADPH + H+ + O2 -> (indol-3-yl)acetate + NADP+ + H2O + CO2 [Dai 2013, Stepanova 2011, Mashiguchi 2011]; (indol-3-yl)pyruvate + NADPH + H+ + O2 -> (indol-3-yl)acetate + NADP+ + H2O + CO2 (product: first step of the YUC6-catalyzed reaction is the reduction of the FAD cofactor to FADH- by NADPH. Subsequently, FADH- reacts with oxygen to form a flavin-C4a-(hydro)peroxy intermediate, which has a maximum absorbance at 381 nm in its UV-visible spectrum. The final chemical step is the reaction of the C4a-intermediate with (indol-3-yl)pyruvate to produce (indol-3-yl)acetate. The YUC6 intermediate has a half-life of about 20 s) [Dai 2013]; phenylpyruvate + NADPH + H+ + O2 -> phenylacetate + NADP+ + H2O + CO2 (isoform YUC6 shows basal NADPH oxidase activity in the absence of the cosubstrate phenylpyruvate) [Dai 2013]; (indol-3-yl)pyruvate + NADPH + H+ + O2 => (indol-3-yl)acetate + NADP+ + H2O + CO2 [Zhao 2012]
Cofactors in Arabidopsis thaliana: FAD [Dai 2013, Kakei 2015]; FAD (isoform YUC6 contains oxidized flavin as a cofactor) [Dai 2013]; isoform YUC6 does not accept FMN as cofactor [Dai 2013]; NADPH [Kakei 2015]
Inhibitors (-) in Arabidopsis thaliana: 2-chlorophenylboronic acid (moderate inhibition of enzyme activity and primary root elongation. Probably unspecific inhibition) [Kakei 2015]; 3,5-dibromophenylboronic acid (probably unspecific inhibition, inhibits root hair formation in wild-type Arabidopsis thaliana seedlings) [Kakei 2015]; 3,5-dichlorophenylboronic acid (probably unspecific inhibition, inhibits root hair formation in wild-type Arabidopsis thaliana seedlings) [Kakei 2015]; 3-chlorophenylboronic acid (probably unspecific inhibition, strongly inhibits root hair formation in wild-type Arabidopsis thaliana seedlings) [Kakei 2015]; 4-biphenylboronic acid (BBo, competitive, inhibits the activity of recombinant YUC in vitro, reduces endogenous indole-3-acetic acid content, and strongly inhibits primary root elongation and lateral root formation in wild-type Arabidopsis thaliana seedlings) [Kakei 2015]; 4-chlorophenylboronic acid (probably unspecific inhibition, strongly inhibits root hair formation in wild-type Arabidopsis thaliana seedlings) [Kakei 2015]; 4-methyl-4-biphenylboronic acid (weak inhibition of enzyme activity, but strong inhibition of primary root elongation) [Kakei 2015]; 4-phenoxyphenylboronic acid (PPBo, competitive, inhibits the activity of recombinant YUC in vitro, reduces endogenous indole-3-acetic acid content, and strongly inhibits primary root elongation and lateral root formation in wild-type Arabidopsis thaliana seedlings. The compound does not interfere with the auxin response of auxin-marker genes when it was co-treated with indole acetic acid, suggesting that PPBo is not an inhibitor of auxin sensing or signaling) [Kakei 2015]; FAD and boronic acid is not the main reason for inhibition of enzyme activity by boronic acid derivatives. Poor inhibition by 2,6-dichlorophenylboronic acid [Kakei 2015]; phenethylboronic acid (moderate inhibition of enzyme activity and primary root elongation) [Kakei 2015]; phenylboronic acid (PBo, inhibition of enzyme activity, but not of primary root elongation) [Kakei 2015]; ponalrestat (ponalrestat suppresses the native auxin signal and protects a GST-YUC2 fusion protein from Pronase degradation. Ponalrestat has an inhibitory effect on YUC2 protein, fits into the active site pocket of YUC2 and may act as a substrate antagonist. Treatment suppresses root hair formation and interrupts root gravitropic growth; ponalrestat suppresses the native auxin signal. Treatment suppresses root hair formation and interrupts root gravitropic growth) [Zhu 2019]
Ki in Arabidopsis thaliana: 0.000056 mM for 4-phenoxyphenylboronic acid (pH 8.5, 35°C, recombinant His-tagged enzyme) [Kakei 2015]; 0.000067 mM for 4-biphenylboronic acid (pH 8.5, 35°C, recombinant His-tagged enzyme) [Kakei 2015]
KM in Arabidopsis thaliana: 0.026 mM for NADPH (in the presence of phenylpyruvate, in 50 mM sodium phosphate, pH 8.0, 500 mM NaCl, and 30% (v/v) glycerol, at 25°C) [Dai 2013]; 0.043 mM for phenylpyruvate (in the presence of NADPH, in 50 mM sodium phosphate, pH 8.0, 500 mM NaCl, and 30% (v/v) glycerol, at 25°C) [Dai 2013]
kcat in Arabidopsis thaliana: 0.31 s-1 for NADPH (in the presence of phenylpyruvate, in 50 mM sodium phosphate, pH 8.0, 500 mM NaCl, and 30% (v/v) glycerol, at 25°C) [Dai 2013]
Function in Arabidopsis thaliana: physiological function (the enzyme catalyzes a rate-limiting step in auxin biosynthesis and is essential for many developmental processes) [Dai 2013]; malfunction (a single YUC gene in Arabidopsis does not cause obvious developmental defects, but simultaneous disruption of several YUC genes in Arabidopsis leads to defects in embryogenesis, seedling growth, flower development, and vascular pattern) [Zhao 2012]; physiological function (isoforms YUC1, YUC2, YUC4, YUC6 are the main enzymes for auxin biosynthesis in shoots and YUC3, YUC5, YUC7, YUC8, YUC9 are responsible for producing auxin in roots) [Zhao 2012]; metabolism (YUCCA, a flavin-containing monooxygenase (YUC), catalyzes the last step of conversion from indole-3-pyruvate to indole-3-acetic acid) [Kakei 2015]; physiological function (the enzyme catalzes the last step in the indole-3-pyruvate pathway, a major biosynthesis pathway in Arabidopsis thaliana for indole-3-acetic acid, the most common member of the auxin family) [Kakei 2015]; physiological function (a quintuple mutant, with mutations in isoforms YUC3, YUC5, YUC7, YUC8, and YUC9, lost sensitivity to both the negative effects of ethylene precursor ACC and the positive effects of ponalrestat in root elongation) [Zhu 2019]
Source tissue in Arabidopsis thaliana: root [Zhao 2012]; shoot [Zhao 2012]; seedling [Kakei 2015]; root (highly expressed in root) [Zhu 2019]
Subunits in Arabidopsis thaliana: x * 48000, isoform YUC6, SDS-PAGE [Dai 2013]
Molecular weight in Arabidopsis thaliana: 48000 Da (x * 48000, isoform YUC6, SDS-PAGE) [Dai 2013]
pH optimum in Arabidopsis thaliana: 8.5 (assay at) [Kakei 2015]
Temperature optimum in Arabidopsis thaliana: 35 °C (assay at) [Kakei 2015]
Cloning in Arabidopsis thaliana: expession in Escherichia coli [Dai 2013]; expressed in Escherichia coli BL21 Star (DE3) cells [Dai 2013]; expressed in Escherichia coli [Mashiguchi 2011]; gene YUC2, recombinant expression of His-tagged enzyme in Escherichia coli strain BL21(DE3) [Kakei 2015]
Purification in Arabidopsis thaliana: recombinant His-tagged enzyme from Escherichia coli strain BL21(DE3) by nickel affinity chromatography [Kakei 2015]
Names used in Arabidopsis thaliana: At5g25620 (locus name) [Dai 2013]; YUC6 [Dai 2013]; YUC6 (isoform) [Dai 2013, Zhao 2012, Mashiguchi 2011]; YUCCA [Dai 2013, Zhao 2012, Mashiguchi 2011, Kakei 2015, Zhu 2019]; YUC1 (isoform) [Zhao 2012, Mashiguchi 2011]; YUC2 (isoform) [Zhao 2012]; YUC3 (isoform) [Zhao 2012]; YUC4 (isoform) [Zhao 2012]; YUC5 (isoform) [Zhao 2012]; YUC7 (isoform) [Zhao 2012]; YUC8 (isoform) [Zhao 2012]; YUC9 (isoform) [Zhao 2012]; YUC [Stepanova 2011]; YUCCA1 (isoform) [Stepanova 2011]; YUCCA2 (isoform) [Stepanova 2011]; YUCCA4 (isoform) [Stepanova 2011]; YUCCA6 (isoform) [Stepanova 2011]; flavin-containing monooxygenase YUC [Kakei 2015]; YUC2 [Kakei 2015, Zhu 2019]; YUCCA2 [Kakei 2015]; YUC3 [Zhu 2019]

Protein in Coffea canephora: studied in [Uc-Chuc 2022]
Cofactors in Coffea canephora: FAD (required, binds at the big domain site in isoform YUC2. FAD is close to the nucleotide-binding motif Gly19, Ala20, Gly21, Pro22, Ser23, and Gly24, located in the first strand-turn-helix motif at the core of the big domain) [Uc-Chuc 2022]; NADPH (required, binds at the small domain site in isoform YUC2. NADPH cofactor is bound to the second nucleotide-binding motif, Gly188, Cys189, Gly190, Asn191, Ser192, and Gly193, which is located at the strand-turn-helix motif within the small domain) [Uc-Chuc 2022]
Metals and ions in Coffea canephora: indole-3-pyruvic acid (binds very close to FAD along the big domain, and yucasin competes for the same site as indole pyruvic acid, blocking indole acetic acid production) [Uc-Chuc 2022]
Inhibitors (-) in Coffea canephora: yucasin (in isoform YUC2, yucasin competes for the same site as indole pyruvic acid, blocking indole acetic acid production) [Uc-Chuc 2022]
Function in Coffea canephora: physiological function (10 members of the YUC gene family are found in Coffea canephora. The YUC enzymes require the prosthetic group FAD and the cofactor NADPH for their enzymatic activity. Indole-3-pyruvic acid binds very close to FAD along the big domain) [Uc-Chuc 2022]
Localisation in Coffea canephora: cytoplasm (isoforms YUC1, YUC3, YUC6, YUC8, YUC10, YUC11) [Uc-Chuc 2022]; endoplasmic reticulum (isoform YUC4) [Uc-Chuc 2022]; extracellular (isoforms YUC3, YUC5) [Uc-Chuc 2022]; mitochondrion (isoform YUC2) [Uc-Chuc 2022]
Variants in Coffea canephora: G186A (mutation in isoform YUC4, destabilizing) [Uc-Chuc 2022]; G188A (mutation in isoform YUC2, destabilizing) [Uc-Chuc 2022]; G190W (mutation in isoform YUC2, destabilizing) [Uc-Chuc 2022]; G191P (mutation in isoform YUC2, destabilizing) [Uc-Chuc 2022]; G193A (mutation in isoform YUC2, destabilizing) [Uc-Chuc 2022]; N189P (mutation in isoform YUC4, destabilizing) [Uc-Chuc 2022]; N191P (mutation in isoform YUC2, destabilizing) [Uc-Chuc 2022]
Crystal structure in Coffea canephora: molecular docking of FAD, NADPH, indole pyruvic acid, and yucasin to isoform YUC2. Indole pyruvic acid is located near the flavin of the prosthetic group FAD close to the small domain [Uc-Chuc 2022]
Names used in Coffea canephora: Cc06_g09670 (gene name, isoform YUC2) [Uc-Chuc 2022]

Protein in Triticum aestivum: A0A088DN37 (gene YUC10.3) [Yang 2021]
Function in Triticum aestivum: physiological function (upon seed-specific expression, YUC10.3 is expressed in a large amount in young seeds of the transgenic lines. The auxin content of the transgenic lines is significantly increased compared with controls. The variable importance in projection (VIP) of tryptophan reduces in the transgenic lines, while the VIP of indole acetic acid increases. The precursor amino acids for synthesizing some proteins and carbohydrates are upregulated in the transgenic lines, and the protein content of the seeds of the transgenic YUC10.3 wheat is significantly higher than that of the control. The wet gluten content and sedimentation value of the transgenic TaYUC10.3 wheat are also high) [Yang 2021]
Source tissue in Triticum aestivum: seed (abundantly expressed in young seed) [Yang 2021]
Names used in Triticum aestivum: YUC10 [Yang 2021]; YUC10.3 [Yang 2021]

Protein in Oryza sativa: studied in [Xu 2021]
Function in Oryza sativa: physiological function (YUC11 is a key contributor to auxin biosynthesis in rice endosperm. Grain filling or storage product accumulation is halted by mutation of YUC11, the deficiencies can be recovered by the exogenous application of auxin. YUC11 mutants exhibit reduced seed size and increased chalkiness, accompanied by a reduction in indole-3-acetic acid biosynthesis. Transcription factor NF-YB1 can bind the YUC11 promoter to induce gene expression in vivo) [Xu 2021]
Names used in Oryza sativa: YUC11 [Xu 2021]

References:
[Dai 2013] Dai, X.; Mashiguchi, K.; Chen, Q.; Kasahara, H.; Kamiya, Y.; Ojha, S.; Dubois, J.; Ballou, D.; Zhao, Y. The biochemical mechanism of auxin biosynthesis by an Arabidopsis YUCCA flavin-containing monooxygenase (2013), J. Biol. Chem., 288, 1448-1457.
[Zhao 2012] Zhao, Y. Auxin biosynthesis: A simple two-step pathway converts tryptophan to indole-3-acetic acid in plants (2012), Mol. Plant, 5, 334-338.
[Stepanova 2011] Stepanova, A.; Yun, J.; Robles, L.; Novak, O.; He, W.; Guo, H.; Ljung, K.; Alonso, J. The Arabidopsis YUCCA1 flavin monooxygenase functions in the indole-3-pyruvic acid branch of auxin biosynthesis (2011), Plant Cell, 23, 3961-3973.
[Mashiguchi 2011] Mashiguchi, K.; Tanaka, K.; Sakai, T.; Sugawara, S.; Kawaide, H.; Natsume, M.; Hanada, A.; Yaeno, T.; Shirasu, K.; Yao, H.; McSteen, P.; Zhao, Y.; Hayashi, K.; Kamiya, Y.; Kasahara, H. The main auxin biosynthesis pathway in Arabidopsis (2011), Proc. Natl. Acad. Sci. USA, 108, 18512-18517.
[Kakei 2015] Kakei, Y.; Yamazaki, C.; Suzuki, M.; Nakamura, A.; Sato, A.; Ishida, Y.; Kikuchi, R.; Higashi, S.; Kokudo, Y.; Ishii, T.; Soeno, K.; Shimada, Y. Small-molecule auxin inhibitors that target YUCCA are powerful tools for studying auxin function (2015), Plant J., 84, 827-837 .
[Zhu 2019] Zhu, Y.; Li, H.J.; Su, Q.; Wen, J.; Wang, Y.; Song, W.; Xie, Y.; He, W.; Yang, Z.; Jiang, K.; Guo, H. A phenotype-directed chemical screen identifies ponalrestat as an inhibitor of the plant flavin monooxygenase YUCCA in auxin biosynthesis (2019), J. Biol. Chem., 294, 19923-19933 .
[Yang 2021] Yang, Y.; Li, N.; Hui, W.; Yuan, B.; Fan, P.; Liu, J.; Wang, H.; Feng, D. Seed-specific expression of TaYUC10 significantly increases auxin and protein content in wheat seeds (2021), Plant Cell Rep., 40, 301-314 .
[Xu 2021] Xu, X.; E, Z.; Zhang, D.; Yun, Q.; Zhou, Y.; Niu, B.; Chen, C. OsYUC11-mediated auxin biosynthesis is essential for endosperm development of rice (2021), Plant Physiol., 185, 934-950 .
[Uc-Chuc 2022] Uc-Chuc, M.A.; Ku-Gonzalez, A.F.; Jimenez-Ramirez, I.A.; Loyola-Vargas, V.M. Identification, analysis, and modeling of the YUCCA protein family genome-wide in Coffea canephora (2022), Proteins, 90, 1005-1024 .